MNXR206118: reaction in the MetaNetX namespace

Reaction: Nitrosochloramphenicol [side 1] = Nitrosochloramphenicol [side 2]
Mass and charge balanced. Transport between compartments.
Compounds:
- Nitrosochloramphenicol (MNXM1560685; vmhM:nchlphncl), C11H12Cl2N2O4, charge 0, SMILES O=NC1=CC=C([C@@H](O)[C@@H](CO)N=C(O)C(Cl)Cl)C=C1

The same reaction in each source database:
- VMH NCHLPHNCLtex: Nitrosochloramphenicol [extracellular] => Nitrosochloramphenicol [periplasm]
- VMH tNCAP: Nitrosochloramphenicol [extracellular] => Nitrosochloramphenicol [cytosol]
- VMH tNCAPpp: Nitrosochloramphenicol [periplasm] => Nitrosochloramphenicol [cytosol]
